NR4A1 (nuclear receptor subfamily 4, group A, member 1)
Signalling relations curated in SPIKE. Organism: Homo sapiens.

- Upstream: MYC inhibits (-) NR4A1 by transcription regulation. MYC putative target genes [Zeller 2006, PMID 17093053]
- Upstream: MAPK7 activates (+) NR4A1 by phosphorylation [Fujii 2008, PMID 18429814]
- Upstream: GADD45GIP1 inhibits (-) NR4A1 by physical interaction [Park 2005, PMID 15459248]
- Upstream: AKT1 inhibits (-) NR4A1 by phosphorylation [Pekarsky 2001, PMID 11274386]
- Upstream: MAPK1 inhibits (-) NR4A1 by phosphorylation [Slagsvold 2002, PMID 11883936]
- Downstream: NR4A1 inhibits (-) BCL2 by physical interaction [Lin 2004, PMID 14980220]
- Interacts with: BCL2A1 (IP) [PMID 18835031]; FXYD3 (IP) [PMID 16169070, 16713569]; AKT1 (IP) [PMID 16713569]; TP53 (IP) [PMID 17139261]; RPS6KA6 (IP) [PMID 16169070, 16713569]; ARHGEF10L (Y2H) [PMID 16169070, 17145710]; BCL2 (IP) [PMID 14980220, 16713569]; NCOA3 (IP) [PMID 16713569]; PML (IP) [PMID 16713569]; EP300 (IP) [PMID 16713569]; NCOR2 (IP) [PMID 16713569]; MED1 (IP) [PMID 16713569]; ATXN1 (IP) [PMID 16713569]; NCOA1 (IP) [PMID 16713569]; RXRG (IP) [PMID 16713569]; KAT2B (IP) [PMID 16713569]